B3GALT5 (Beta-1,3-galactosyltransferase 5, Q9Y2C3), Homo sapiens

Lipid metabolism enzyme curated in SwissLipids (SLP:000000792). Curated reactions: 1.

- UDP-alpha-D-galactose + N-acetyl-β-D-galactosaminyl-(1→3)-α-D-galactosyl-(1→4)-β-D-galactosyl-(1→4)-β-D-glucosyl-(1↔1)-ceramide => beta-D-Galp-(1->3)-beta-D-GalpNAc-(1->3)-alpha-D-Galp-(1->4)-beta-D-Galp-(1->4)-beta-D-Glcp-(11')-Cer + H+ + UDP [RHEA:41997]